Reaction: sulfur (MNXM1107418) + sulfate (MNXM58) + an aliphatic nitrile (MNXM728769) = an N-(sulfonatooxy)alkanimidothioic acid (MNXM96234)
Not balanced or not checked.

The same reaction in each source database:
- MetaCyc: an N-(sulfonatooxy)alkanimidothioic acid => a nitrile + sulfate + sulfur(0) + H+

Names: thiohydroximate-O-sulfate sulfate/sulfur-lyase (nitrile-forming)
EC numbers: 4.8.1.5 (thiohydroximate-O-sulfate sulfate/sulfur-lyase (nitrile-forming))
Source identifiers: MetaCyc RXN-8136
MetaNetX MNXR122156
